Relations of Homo sapiens LINC00028 in Comparative Toxicogenomics Database, through Pathway Commons

LINC00028 is affected by benzo[a]pyrene [PMID 27901495].